UMP biosynthesis via de novo pathway in Heliobacterium modesticaldum (strain ATCC 51547 / Ice1)

Class: Pyrimidine metabolism

Sub-pathway: (S)-dihydroorotate from bicarbonate
Step 2 of 3: Aspartate carbamoyltransferase catalytic subunit, gene pyrB (Helmi_20390), UniProt B0TGQ3, EC 2.1.3.2
  carbamoyl phosphate + L-aspartate = N-carbamoyl-L-aspartate + phosphate + H(+) [RHEA:20013]
  Function: Catalyzes the condensation of carbamoyl phosphate and aspartate to form carbamoyl aspartate and inorganic phosphate, the committed step in the de novo pyrimidine nucleotide biosynthesis pathway.
  Evidence for the pathway: by sequence model

Sub-pathway: orotate from (S)-dihydroorotate (NAD(+) route)
Step 1 of 1: Dihydroorotate dehydrogenase B (NAD(+)), catalytic subunit, gene pyrD (Helmi_20440), UniProt B0TGQ8, EC 1.3.1.14
  (S)-dihydroorotate + NAD(+) = orotate + NADH + H(+) [RHEA:13513]
  Cofactors: FMN
  Location: Cytoplasm

Sub-pathway: UMP from orotate
Step 1 of 2: Orotate phosphoribosyltransferase, gene pyrE (Helmi_05230), UniProt B0TDZ8, EC 2.4.2.10
  orotidine 5'-phosphate + diphosphate = orotate + 5-phospho-alpha-D-ribose 1-diphosphate [RHEA:10380]
  Cofactors: Mg(2+)
  Evidence for the pathway: by sequence model
Step 2 of 2: Orotidine 5'-phosphate decarboxylase, gene pyrF (Helmi_05240), UniProt B0TDZ7, EC 4.1.1.23
  orotidine 5'-phosphate + H(+) = UMP + CO2 [RHEA:11596]
  Evidence for the pathway: by sequence model
